Drug group: Fostemsavir
KEGG drug group DG03096

[Members]
* D10707  Fostemsavir (USAN)
* D10708  Fostemsavir tromethamine (USAN)  <US>

[Comment]
* ATC code: J05AX29
